CGAS–STING signaling in cardiovascular and metabolic diseases: Future novel target option for pharmacotherapy
The cGAS–STING signaling in cardiovascular and metabolic diseases: Future novel target option for pharmacotherapy. Patrick Kwabena Oduro, et al. Acta Pharm Sin B. 2022 Jan;12(1):50-75. PMC8799861, F1

Mechanism of activation of the cGAS–STING cytosolic DNA sensing pathway. Double-stranded DNA, RNA, and RNA–DNA hybrids from exogenous and endogenous sources are sensed by cGAS. After dsDNA/dsRNA binding on cGAS, cGAS utilizes ATP and GTP to synthesize cGAMP. cGAMP binds to STING at the ER. Upon cGAMP binding, STING traffics from the ER to the Golgi apparatus and finally interact with TBK1 and IRF3 and NF-κB, culminating in IFN-I and pro-inflammatory cytokines production. In addition, aside cGAMP, ER stress can initiate STING activation, leading to IFN-I and pro-inflammatory cytokines production.

Automatic matches of the figure's words to Homo sapiens gene names (unchecked): CGAS, STING1, NFKB1, IRF3, IL6, TNF, IL13, IFNAR1, IFNAR2
